Hormone signaling pathway map in early fruit development of G
Study on the physiological mechanism and transcriptional regulatory network of early fruit development in Gleditsia sinensis Lam. (Fabaceae). Qiao Liu, et al. BMC Plant Biol. 2024;24(NA). PMC11658333, F16

Hormone signaling pathway map in early fruit development of G. sinensis

Automatic matches of the figure's words to Homo sapiens gene names (unchecked): SET, CHRFAM7A, DLL4, CDKN2A, SFRP4, ERF, ETF1
